small nucleolar RNA SNORA65
KEGG ortholog K28342
Symbol: SNORA65, U65

[Genes in model organisms]
* Homo sapiens (human): SNORA65
